Possible Homo sapiens genes, matched automatically to the figure's text: EGFR, MCAM, HBD

Caption: Schematic diagram of the correlation of Notch signaling pathway and ER in breast cancer. Notch Signaling modulates endocrine therapy by cooperating with ER in a complex network (135)
Paper: Therapeutic innovations in triple negative breast cancer: integrating molecular targeting and monoclonal antibody strategies. Prince Ahad Mir, et al. Front Oncol. 2025;15(NA). PMC12504885, F8
Pathway figure: Correlation of Notch signaling pathway and ER in breast cancer
